A KEGG ortholog group

Name of this ortholog: protein cramped
KEGG ortholog K28931
Symbol: CRAMP1, CRM

[Genes in model organisms]
- Homo sapiens (human): CRAMP1
- Drosophila melanogaster (fruit fly): crm
